Pathway figure: Models of CLV3 Signaling via Two Independent Receptor Systems.(A) Integration of CRN into the CLV/WUS feedback loop.(B) Speculative model of CLV3 receptor interactions
Paper: The Receptor Kinase CORYNE of Arabidopsis Transmits the Stem Cell–Limiting Signal CLAVATA3 Independently of CLAVATA1. Ralf Müller, et al. Plant Cell. 2008 Apr;20(4):934-946. PMC2390746, Figure 6
Automatic matches of the figure's words to Homo sapiens gene names (unchecked): C3, C1QC, C1QB, C1S, C1R, DNAJC22, C1QA, S100A10

Caption: Models of CLV3 Signaling via Two Independent Receptor Systems.(A) Integration of CRN into the CLV/WUS feedback loop.(B) Speculative model of CLV3 receptor interactions. P, Phosphorylation. CLV3 is depicted as a hydroxylated peptide. Both receptor systems act to restrict stem cell fate in shoot and floral meristems, and their joint activities permit the formation of only two carpels (2.0 C) in the wild type.(C) Model of CLV3 receptor complexes in crn and clv mutants. Recessive mutations in CRN (crn-1; [C1]), CLV1 (clv1-11; [C2]), or CLV2 (data not shown) cause stem cell accumulation to a similar degree, as indicated by the increased carpel number. (C3) crn and clv2 mutants are epistatic to each other, indicating that they act together and independently of CLV1. (C4) CLV1 acts separately from CRN and CLV2; therefore, the double mutant phenotypes are additive. (C5) Double mutants of crn-1 with the dominant allele clv1-1 are phenotypically weaker than the combination of null alleles, suggesting that the clv1-1 receptor has residual signaling activity. (C6) The CRN/CLV2 pathway is subject to inhibition by the clv1-1 protein and therefore is only partially active.
